T-box(Ile) regulon
Streptococcus agalactiae 2603V/R, RegPrecise 3

Biological process: Amino acid metabolism
Effector: Ile-tRNA
Regulator family: RF00230
Regulog: T-box(Ile) - Streptococcaceae
Regulator type: RNA regulatory element
Size: 1 genes in 1 operons
Method: comparative genomics reconstruction; positions are relative to the first gene's start codon

Regulated operons:
Operon ileS
  Element: TTGAAGATTAAGAAA... at -295 (score 78.5)
  ileS (SAG0485): Isoleucyl-tRNA synthetase (EC 6.1.1.5)
